MNXR203504: L-tyrosine 3-nitrase

Reaction: oxidized [2Fe-2S]-[ferredoxin] (MNXM1089881) + 3-nitro-L-tyrosine (MNXM728650) + H2O (WATER) = reduced [2Fe-2S]-[ferredoxin] (MNXM1089882) + nitric oxide (MNXM1107902) + O2 (MNXM735438) + L-tyrosine (MNXM76)
Not balanced or not checked.
Compounds:
- oxidized [2Fe-2S]-[ferredoxin] (MNXM1089881; rheaG:10000)
- 3-nitro-L-tyrosine (MNXM728650; chebi:232064), C9H10N2O5, charge 0, SMILES [NH3+][C@@H](CC1=CC=C(O)C([N+](=O)[O-])=C1)C(=O)[O-]
- H2O (WATER; mnx:WATER), H2O, charge 0, SMILES [H]O[H]
- reduced [2Fe-2S]-[ferredoxin] (MNXM1089882; rheaG:10001)
- nitric oxide (MNXM1107902; chebi:16480), NO, charge 0, SMILES [N]=O
- O2 (MNXM735438; chebi:15379), O2, charge 0, SMILES O=O
- L-tyrosine (MNXM76; chebi:58315), C9H11NO3, charge 0, SMILES [NH3+][C@@H](CC1=CC=C(O)C=C1)C(=O)[O-]
EC numbers: 1.14.15.42 (L-tyrosine 3-nitrase)

The same reaction in each source database:
- Rhea 82107: L-Met-L-Arg-L-Tyr-L-Leu-L-His + nitric oxide + reduced [2Fe-2S]-[ferredoxin] + O2 = L-Met-L-Arg-(3-NO2)-L-Tyr-L-Leu-L-His + oxidized [2Fe-2S]-[ferredoxin] + H2O
